iECO103_1326: Citric Acid Cycle
Organism: Escherichia coli O103:H2 str. 12009
14 reactions and 21 genes.

- 2-Demethylmenaquinol 8 + Fumarate => 2-Demethylmenaquinone 8 + Succinate in the cytosol. Fumarate reductase (EC 1.3.99.1), encoded by frdD and frdC and frdB and frdA.
- ATP + CoA + Succinate <=> ADP + Phosphate + Succinyl-CoA in the cytosol. Succinyl-CoA synthetase (ADP-forming) (EC 6.2.1.5), encoded by sucC and sucD.
- Fumarate + H2O <=> L-Malate in the cytosol. Fumarase (EC 4.2.1.2), encoded by fumA or fumC.
- L-Malate + NAD+ <=> H+ + NADH + Oxaloacetate in the cytosol. Malate dehydrogenase (EC 1.1.1.37, 1.1.1.299), encoded by mdh.
- Acetyl-CoA + H2O + Oxaloacetate => Citrate + CoA + H+ in the cytosol. Citrate synthase (EC 2.3.3.16, 2.3.3.1, 2.3.3.3), encoded by gltA.
- Citrate <=> Cis-Aconitate + H2O in the cytosol. Aconitase (half-reaction A, Citrate hydro-lyase) (EC 4.2.1.3), encoded by acnB or acnA.
- Cis-Aconitate + H2O <=> Isocitrate in the cytosol. Aconitase (half-reaction B, Isocitrate hydro-lyase) (EC 4.2.1.3), encoded by acnB or acnA.
- Isocitrate + NADP+ <=> 2-Oxoglutarate + CO2 + NADPH in the cytosol. Isocitrate dehydrogenase (NADP) (EC 1.1.1.42), encoded by icd.
- 2-Oxoglutarate + CoA + NAD+ => CO2 + NADH + Succinyl-CoA in the cytosol. 2-Oxogluterate dehydrogenase (EC 1.2.1.52, 2.3.1.61, 1.8.1.4, 1.2.4.2), encoded by lpd and sucA and sucB.
- Citrate => Acetate + Oxaloacetate in the cytosol. Citrate lyase (EC 4.1.3.6), encoded by (citF and citE and citD) and citX.
- L-Malate + O2 <=> Hydrogen peroxide + Oxaloacetate in the cytosol. Malate oxidase (EC 1.1.5.4), no gene assigned.
- L-Malate + Ubiquinone-8 => Oxaloacetate + Ubiquinol-8 in the cytosol. Malate dehydrogenase (ubiquinone 8 as acceptor), encoded by mqo.
- L-Malate + Menaquinone 8 => Menaquinol 8 + Oxaloacetate in the cytosol. Malate dehydrogenase (menaquinone 8 as acceptor), encoded by mqo.
- Fumarate + Menaquinol 8 => Menaquinone 8 + Succinate in the cytosol. Fumarate reductase, encoded by frdD and frdC and frdB and frdA.

Genes: acnB, acnA, lpd, sucA, sucB, citF, citE, citD, citX, gltA, frdD, frdC, frdB, frdA, fumA, fumC, icd, mdh, mqo, sucC, sucD